Phenuiviridae envelopment polyprotein
KEGG ortholog K24859
Symbol: GP

[Pathways]
Virion - Lassa virus and SFTS virus (map03273)

[Functional classification]
KEGG Orthology (KO) > Brite Hierarchies > Viral protein families > Viral proteins
KEGG Orthology (KO) > Brite Hierarchies > Viral protein families > Viral fusion proteins
Viral proteins > -ssRNA viruses > Phenuiviridae
Viral fusion proteins > Class II fusion proteins > Phenuiviridae
Virus entry [br03220.html] > Viral entry protein - human receptor protein interactions

[References]
Cyr N et al. A OmegaXaV motif in the Rift Valley fever virus NSs protein is essential for degrading p62, forming nuclear filaments and virulence. Proc Natl Acad Sci U S A 112:6021-6 (2015) PMID:25918396
Yuan F and Zheng A. Entry of severe fever with thrombocytopenia syndrome virus. Virol Sin 32:44-50 (2017) PMID:27995422
